Organism: Pseudomonas putida DOT-T1E
Source: CollecTF

Activated targets (2):
Operon T1E_4262 to T1E_4263
  - T1E_4262: site ATAAACCATCGTTTAT at NC_018220.1:4639298-4639313, Beta-gal reporter assay, DNAse footprinting, EMSA, Isothermal titration calorimetry, Multiple sequence alignment (MSA), Site directed mutagenesis, PMID 18166197; site TTAAACTTTGGTTTTC at NC_018220.1:4639319-4639334, Beta-gal reporter assay, DNAse footprinting, EMSA, Isothermal titration calorimetry, Multiple sequence alignment (MSA), Site directed mutagenesis, PMID 18166197; site ATAAACCCATAAGCCA at NC_018220.1:4639352-4639367, Beta-gal reporter assay, Consensus search, DNAse footprinting, EMSA, Isothermal titration calorimetry, Multiple sequence alignment (MSA), Site directed mutagenesis, PMID 18166197
  - T1E_4263

Regulon: TodT regulon
Regulator gene: I7CA98
